MNXR122744: RXN-9283.c

Reaction: 4-hydroxy-3-methoxy-5-(all-trans-octaprenyl)benzoate (MNXM10058) + H(+) (MNXM1) = 2-methoxy-6-(all-trans-octaprenyl)phenol (MNXM1368664) + CO2 (MNXM13)
Mass and charge balanced.
Compounds:
- 4-hydroxy-3-methoxy-5-(all-trans-octaprenyl)benzoate (MNXM10058; chebi:84456), C48H71O4, charge -1, SMILES COC1=C(O)C(C/C=C(\C)CC/C=C(\C)CC/C=C(\C)CC/C=C(\C)CC/C=C(\C)CC/C=C(\C)CC/C=C(\C)CCC=C(C)C)=CC(C(=O)[O-])=C1
- H(+) (MNXM1; mnx:PROTON), H, charge 1, SMILES [H+]
- 2-methoxy-6-(all-trans-octaprenyl)phenol (MNXM1368664; chebi:1235), C47H72O2, charge 0, SMILES COC1=CC=CC(C/C=C(\C)CC/C=C(\C)CC/C=C(\C)CC/C=C(\C)CC/C=C(\C)CC/C=C(\C)CC/C=C(\C)CCC=C(C)C)=C1O
- CO2 (MNXM13; chebi:16526), CO2, charge 0, SMILES O=C=O
EC numbers: 4.1.1; 4.1.1.-; 4.1.1.130 (4-hydroxy-3-methoxy-5-polyprenylbenzoate decarboxylase)

The same reaction in each source database:
- MetaCyc RXN-9283: H+ + 3-methoxy-4-hydroxy-5-all-trans-octaprenylbenzoate => 2-methoxy-6-(all-trans-octaprenyl)phenol + CO2
- Rhea 81267: 4-hydroxy-3-methoxy-5-(all-trans-octaprenyl)benzoate + H(+) = 2-methoxy-6-(all-trans-octaprenyl)phenol + CO2
- ModelSEED rxn25479 (RXN-9283.c): H+ + 3-(3,7,11,15,19,23-octamethyltetracosa-2,6,10,14,18,22-hexaenyl) -4-hydroxy-5-methoxy-benzoic acid = CO2 + 2-Octaprenyl-6-methoxyphenol
